Relations of Homo sapiens SRD5A1 in Recon X, through Pathway Commons
These relations were computed from reaction records, so a cited paper may support only one of the underlying steps.

SRD5A1 catalyses a step that follows the step catalysed by CYP17A1 [PMID 7578007, 10049998, 12915666, 14643063]; HSD17B2 [PMID 2339109, 8099587, 11940569, 23685396, 23856005]; HSD17B3 [PMID 1944596, 2197970, 2339109, 8075637, 8547185, 9208814 and 4 more]; HSD3B2 [PMID 1363812, 1741954, 1944309, 2339109, 2770297, 12205101 and 2 more].
SRD5A1 catalyses a step that precedes the step catalysed by AKR1C4 [PMID 2339109, 7382504, 7650035, 10998348, 12604236, 14643063 and 2 more]; HSD3B1 [PMID 2339109, 10487690, 11134149]; HSD3B2 [PMID 2339109, 10487690, 11134149]; STS [PMID 2339109, 11886493]; UGT2B28 [PMID 2339109, 11300766].
SRD5A1 controls consumption of androst-4-ene-3,17-dione [PMID 14643063]; testosterone [PMID 1944596, 2339109, 9208814, 9536209, 17986282].
SRD5A1 controls production of 17beta-hydroxy-5alpha-androstan-3-one [PMID 1944596, 2339109, 9208814, 9536209, 17986282]; 5alpha-androstane-3,17-dione [PMID 14643063].